Source: MetaCyc pathway diagram

Processes:
1. phosphate + succinyl-CoA + ADP <=> ATP + succinate + coenzyme A
   catalysed by: succinate-CoA ligase; succinyl-CoA synthetase (SucD, SucC); (ADP-forming) succinyl-CoA ligase (succinyl-CoA ligase alpha subunit, (ADP-forming) succinyl-CoA ligase beta subunit); succinyl-CoA synthetase (succinyl-CoA synthetase α-2 subunit, succinyl-CoA synthetase β subunit); succinyl-CoA synthetase (SucD, SucC) (needs or is activated by ADP, Mg2+); succinyl-CoA synthetase (succinyl-CoA synthetase β subunit, succinyl-CoA synthetase α subunit); succinyl-CoA synthetase; Succinyl-CoA ligase [ADP-forming] (SucD, SucC); succinyl-CoA synthetase [mitochondrion]
2. GDP + succinyl-CoA + phosphate => GTP + succinate + coenzyme A
   catalysed by: (GDP-forming) succinyl-CoA synthetase; (GDP-forming) succinate-CoA ligase ((GDP-forming) succinyl-CoA ligase beta subunit, succinyl-CoA ligase alpha subunit)
3. succinate + UQ => fumarate + UQH2
   catalysed by: SQR (SdhA, SdhB, SdhD, SdhC) (needs or is activated by ferroheme b, a [4Fe-4S] iron-sulfur cluster, a [2Fe-2S] iron-sulfur cluster, a [3Fe-4S] iron-sulfur cluster, FAD) (inhibited by carboxin, a 2-alkyl-dinitrophenol derivative, malonate, menaquinone-1, pentachlorophenol); succinate dehydrogenase complex (complex II subunit 6, complex II subunit 5, complex II subunit 4, complex II subunit 1, complex II subunit 7, complex II subunit 8, complex II subunit 2, complex II subunit 3) (needs or is activated by ATP [mitochondrial membrane part], UQH2 [mitochondrial membrane part]) (inhibited by thenoyl trifluoro acetone [mitochondrial membrane part], oxaloacetate [mitochondrial membrane part]); succinate dehydrogenase (inhibited by chlorosuccinate, oxaloacetate, maleate, acetoacetate, methylsuccinate, malonate, hydrogencarbonate, formate, glyoxylate, glycolate); SQR (QPS1, CybS, succinate dehydrogenase [ubiquinone] flavoprotein subunit, succinate dehydrogenase [ubiquinone] iron-sulfur subunit); SDH (succinate dehydrogenase iron-sulfur protein subunit, succinate dehydrogenase membrane anchor subunit, succinate dehydrogenase flavoprotein, succinate dehydrogenase cytochrome b)
4. fumarate + H2O <=> (S)-malate
   catalysed by: FumE; fumarate hydratase; FumA (needs or is activated by a [4Fe-4S] iron-sulfur cluster) (inhibited by Cd2+, Zn2+, Hg2+, superoxide, Ag+, 2-hydroxy-3-nitropropionate); FumD; fumarase (inhibited by meso-tartrate [mitochondrial matrix], ATP [mitochondrial matrix], NAD+ [mitochondrial matrix]); FumB (inhibited by superoxide); fumarase; FumC; FumC (inhibited by tungstate, citrate)
5. (S)-malate + NAD+ <=> oxaloacetate + H+ + NADH
   catalysed by: Mdh; cytosolic malate dehydrogenase; malate dehydrogenase (NAD) [chloroplast]; malate dehydrogenase; mitochondrial malate dehydrogenase [mitochondrial matrix]; malate dehydrogenase (NAD); malate dehydrogenase [mitochondrion]
6. acetyl-CoA + H2O + oxaloacetate => H+ + coenzyme A + citrate
   catalysed by: GltA (needs or is activated by K+, acetyl-CoA) (inhibited by NAD+, oxaloacetate, carboxymethyl-CoA, ATP, NADH, 2-oxoglutarate, propanoyl-CoA); citrate synthase; YPR001W; GltA; citrate synthase (mitochondrial) [mitochondrion]; CitZ; PrpC; AarA
7. citrate <=> cis-aconitate + H2O
   catalysed by: AcnB; AcnA; aconitase; YLR304C; Acn; mitochondrial aconitate hydratase [mitochondrial matrix]; IRP1
8. H2O + cis-aconitate <=> D-threo-isocitrate
   catalysed by: IRP1; aconitase; AcnA; mitochondrial aconitate hydratase [mitochondrial matrix]; YLR304C; AcnB; Acn
9. NAD+ + D-threo-isocitrate => NADH + 2-oxoglutarate + CO2
   catalysed by: isocitrate dehydrogenase (NAD) (Isocitrate dehydrogenase [NAD] subunit alpha, mitochondrial, Isocitrate dehydrogenase [NAD] subunit gamma, mitochondrial, Isocitrate dehydrogenase [NAD] subunit beta, mitochondrial); NAD+-dependent isocitrate dehydrogenase (NAD+-dependent isocitrate dehydrogenase catalytic subunit, NAD+-dependent isocitrate dehydrogenase regulatory subunit); isocitrate dehydrogenase [NAD] (isocitrate dehydrogenase [NAD] α subunit, isocitrate dehydrogenase [NAD] β subunit)
10. 2-oxoglutarate + H+ + a [2-oxoglutarate dehydrogenase E2 protein] N6-lipoyl-L-lysine => a [2-oxoglutarate dehydrogenase E2 protein] N6-S-succinyldihydrolipoyl-L-lysine + CO2
   catalysed by: SucA; 2-oxoglutarate dehydrogenase complex E1 dimer
11. a [2-oxoglutarate dehydrogenase E2 protein] N6-dihydrolipoyl-L-lysine + succinyl-CoA => coenzyme A + a [2-oxoglutarate dehydrogenase E2 protein] N6-S-succinyldihydrolipoyl-L-lysine
   catalysed by: 2-oxoglutarate dehydrogenase complex, (E2) inner core

Pathway name: TCA cycle III (animals)

Identifier: PWY66-398
